Organism: Bacillus subtilis 168
Source: SubtiWiki

Activated targets (3):
Operon yxdL-yxdM-yxeA
  - yxdL (BSU_39640), ABC transporter (ATP-binding protein)
  - yxdM (BSU_39630), ABC transporter (permease)
  - yxeA (BSU_39620), unknown

Regulon: yxdJ regulon
two-component response regulator (OmpR family)
Function: resistance against toxic peptides
Locus: BSU_39660
